WIZ: innate immunity interactions
Curated in InnateDB. Organism: Homo sapiens.

- RICTOR interacts with WIZ (physical association). coimmunoprecipitation, kidney cell line, PMID 17461779
- RNF2 interacts with WIZ (physical association). anti bait coimmunoprecipitation, epithelial cell, prostate gland, PMID 24457600; affinity chromatography technology, PMID 24457600
- ZBTB46 interacts with WIZ (physical association). anti bait coimmunoprecipitation, epithelial cell, embryonic kidney cell line, PMID 26186194